EC 2.3.1.57: diamine N-acetyltransferase (BRENDA) (part 3 of 5)

Protein in Mus musculus: recombinant enzyme, expressed in MCF-7 human breast carcinoma cells [Vujcic 2000]; transgenic mouse line overexpressing SSAT [Alhonen 1998]; transgenic male CD2F1 mice overexpressing SSAT [Bras 2001]; studied in [Tucker 2005, Pietila 2005, Jell 2007, Hyvoenen 2006, Uimari 2009, Zahedi 2012, Hyvoenen 2012]; Sat1 (P48026) (keratin 6 (K6)-spermidine/spermine N1-acetyltransferase (SSAT) transgenic mice, B6D2F2 background) [Wang 2007]; C57BL/6J and CD2F1 mice [Pegg 2008]; Sat1 (P48026) [Montemayor 2008, Hyvoenen 2013, Pirnes-Karhu 2015, Yuan 2018]
Reaction and mechanism in Mus musculus: acetyl-CoA + an alkane-alpha,omega-diamine = CoA + an N-acetyldiamine (Glu92 functions as a catalytic base to drive an otherwise unfavorable deprotonation step at physiological pH. Spermine and the enzyme and form a proton wire between the side chain of Glu92 and the N1 amine of spermine, a single water molecule forms hydrogen bonds with the side chains of Glu92, Asp93, and the N4 amine of spermine, substrate binding structure, overview) [Montemayor 2008]
Natural substrates and products in Mus musculus: polyamine catabolic enzyme [Vujcic 2000, Alhonen 1998, Bras 2001]; enzyme plays an efficient role in maintaining polyamine pool homeostasis during challenges with exogenous polyamines [Vujcic 2000]; SSAT catalyzes together with polyamine oxidase the back-conversion of spermine to spermidine and the latter to putrescine, a function lowering polyamine pools by facilitating their catabolism and excretion [Alhonen 1998]; acetyl-CoA + amantadine -> CoA + N1-acetylamantadine (reaction occurs in vivo and in vitro, but only in presence of increased enzyme levels, amantadine may be a specific drug substrate for SSAT) [Bras 2001]; acetyl-CoA + spermidine -> CoA + N1-acetylspermidine [Tucker 2005, Pietila 2005, Wang 2007, Pegg 2008, Montemayor 2008, Yuan 2018]; acetyl-CoA + spermine -> CoA + N1-acetylspermine [Tucker 2005, Pietila 2005, Wang 2007, Pegg 2008, Montemayor 2008, Yuan 2018]; the enzyme is involved in intestinal tumorigenesis in ApcMin/+ MIN mice, enzyme is involved in catabolism of polyamines, activation of the enzyme in vivo results in suppression of tumor outgrowth in a mouse prostate cancer model [Tucker 2005]; the enzyme is rate-limiting in polyamine catabolism [Pietila 2005]; participates in polyamine homeostasis by regulating polyamine export and catabolism. Expression status of spermidine/spermine N1-acetyltransferase alters body fat accumulation by metabolically modulating tissue acetyl- and malonyl-CoA levels, thereby influencing fatty acid biosynthesis and oxidation [Jell 2007]; SSAT gene expression is fine-tuned by regulated unproductive splicing and translation, which is modulated by polyamine levels [Hyvoenen 2006]; acetyl-CoA + N1-acetylspermine -> CoA + N1,N12-diacetylspermine [Pegg 2008, Montemayor 2008]; regulation of SSAT protein levels by polyamines or analogues, overview [Pegg 2008]; acetyl-CoA + 1,3-diaminopropane -> CoA + ? [Montemayor 2008]; acetyl-CoA + diethylenetriamine -> CoA + ? [Montemayor 2008]; acetyl-CoA + N1-methyl-1,3-diaminopropane -> CoA + ? [Montemayor 2008]; SSAT catalyzes the transfer of acetyl groups from acetylcoenzyme A to spermidine and spermine, as part of a polyamine degradation pathway. No activity with putrescine, cadaverine, lysine, thialysine, amantadine, substrate specificity, overview [Montemayor 2008]; 3 acetyl-CoA + 2 spermine -> 3 CoA + N1-acetylspermine + N1,N12-diacetylspermine [Hyvoenen 2013]; 3 acetyl-CoA + spermidine -> 3 CoA + N1,N4,N8-triacetylspermidine [Hyvoenen 2013]
Natural substrates and products in Mus musculus: acetyl-CoA + 1,12-diamino-3,6,9-triazadodecane -> ? (SSAT1 is the main acetylator of 1,12-diamino-3,6,9-triazadodecane compared to SSAT2) [Hyvoenen 2013]; acetyl-CoA + triethylenetetramine -> ? (SSAT2 is the main acetylator of TETA compared to SSAT1) [Hyvoenen 2013]
Substrates and products in Mus musculus: acetyl-CoA + N1-acetylspermine -> CoA + N1,N12-diacetylspermine [Vujcic 2000]; acetyl-CoA + spermidine -> CoA + N1-acetylspermidine (product: product is exclusively N1-acetylspermidine) [Vujcic 2000]; acetyl-CoA + spermine -> CoA + N1-acetylspermine [Vujcic 2000, Alhonen 1998]; not: putrescine [Vujcic 2000]; acetyl-CoA + spermidine -> CoA + N1-acetylspermidine [Alhonen 1998, Bras 2001]; acetyl-CoA + spermine -> CoA + N1-acetylspermine (pharmacologic and genetic manipulation of keratin 6 (K6)-spermidine/spermine N1-acetyltransferase (SSAT) transgenic mice subjected to carcinogenesis) [Wang 2007]; acetyl-CoA + spermine -> CoA + N1-acetylspermine (spermine and the enzyme and form a proton wire between the side chain of Glu92 and the N1 amine of spermine, a single water molecule forms hydrogen bonds with the side chains of Glu92, Asp93, and the N4 amine of spermine, substrate binding structure, overview) [Montemayor 2008]
Cofactors in Mus musculus: acetyl-CoA [Pegg 2008, Uimari 2009, Montemayor 2008, Pirnes-Karhu 2015]
Activators (+) in Mus musculus: N1,N11-diethylnorspermine induces SSAT mRNA and activity [Vujcic 2000]; N1,N11-diethylnorspermine induces SSAT activity by post-mRNA regulation [Alhonen 1998]; N1,N11-bis(ethyl)-norspermidine (increases SSAT activity, tumor regression analyzed in tumor-bearing transgenic mice expressing SSAT, tumor regression not enhanced by treatment with) [Wang 2007]; N1, N11-diethylnorspermine [Yuan 2018]
Inhibitors (-) in Mus musculus: doxycycline suppresses SSAT gene expression [Vujcic 2000]; amantadine (competitively inhibits spermidine acetylation, at 10 mM: complete inhibition) [Bras 2001]; not inhibited by p-aminobenzoic acid [Bras 2001]; sulfamethazine (inhibits spermidine acetylation) [Bras 2001]
Ki in Mus musculus: 0.738 mM for amantadine [Bras 2001]; 3.5 mM for sulfamethazine [Bras 2001]
KM in Mus musculus: 0.267 mM for spermidine [Bras 2001]
Specific activity in Mus musculus: polyamine content in different clones of a transfected rat epidermal cell line expressing the enzyme, overview [Pietila 2005]; 0.000003-0.00008 µmol/min/mg (activity in different clones of a transfected rat epidermal cell line expressing the enzyme) [Pietila 2005]; tumor progression in transgenic mice expressing SSAT depends on elevated activity of ornithine decarboxylase (ODC) and on increased putrescine levels, strategy to modulate polyamine levels through the inhibition of ornithine decarboxylase (ODC) activity or polyamine uptake, but not via increased SSAT expression for cancer chemoprevention [Wang 2007]; 0.0000035 µmol/min/mg (recombinant EGFP-tagged SSAT in cells) [Uimari 2009]; 0.0012 µmol/min/mg (recombinant EGFP-tagged SSAT in cells in presence of N'-ethyl-N''-[(cyclopropyl)-methy]-4,8-diazaundecane) [Uimari 2009]; 0.0058 µmol/min/mg (recombinant EGFP-tagged SSAT in cells in presence of N'-ethyl-N''-[(cycloheptyl)methy]-4,8-diazaundecane) [Uimari 2009]; 0.0106 µmol/min/mg (recombinant EGFP-tagged SSAT in cells in presence of N',N''-diethylnorspermine) [Uimari 2009]
Function in Mus musculus: metabolism (role of SSAT in polyamine metabolism, overview) [Pegg 2008]; physiological function (SSAT regulates cellular polyamine content and links polyamine metabolism to lipid and carbohydrate metabolism by means of alterations in the content of acetyl-CoA and ATP. Since polyamines play critical roles in normal and neoplastic growth and in ion channel regulation, SSAT is a key enzyme in these processes. A high level of SSAT stimulates flux through the polyamine biosynthetic pathway) [Pegg 2008]; metabolism (SSAT is the key enzyme in the catabolism of polyamines, and is turned over rapidly with only a low amount of enzyme present in the cell. Analogue-affected regulation of SSAT expression occurrs, mainly, after transcription. Depleted intracellular spermidine and spermine levels inversely correlate with the SSAT activity) [Uimari 2009]; metabolism (SSAT catalyzes the transfer of acetyl groups from acetylcoenzyme A to spermidine and spermine, as part of a polyamine degradation pathway) [Montemayor 2008]; physiological function (compared with wild-typet mice, the enzyme-deficient mice subjected to endotoxic acute kidney injury have less severe kidney damage as indicated by better preservation of kidney function. Animals treated with MDL72527, an inhibitor of both polyamine oxidase and spermine oxidase, show significant protection against endotoxin-induced acute kidney injury. Increased polyamine catabolism may contribute to kidney damage through generation of by-products of polyamine oxidation) [Zahedi 2012]; physiological function (silencing the expression of alternative mRNA splice variant SSATX with small interfering RNA leads to increased enzymic activity. Transfection of enzyme-deficient cells with mutated SSAT gene which produces only trace amounts of alternative mRNA splice variant SSATX yields higher enzyme activity than transfection with the natural gene which produces both SSAT and SSATX. Blocking nonsense-mediated mRNA decay in vivo by protein synthesis inhibitor cycloheximide results in accumulation of SSATX mRNA, and like in cell culture, the increase of SSATX mRNA is prevented by administration of polyamine analog N1,N11-diethylnorspermine. Although SSATX/total SSAT mRNA ratio does not correlate with polyamine levels or SSAT activity between different tissues, increasing polyamine levels by methylspermidine or zink sulfate in a given tissue leads to decreased SSATX/total SSAT mRNA ratio and vice versa) [Hyvoenen 2012]
Function in Mus musculus: malfunction (acetylation of triethylenetetramine is increased in SSAT1-overexpressing mice compared with wild-type mice, but SSAT1-deficient mice metabolize TETA at the same rate as the wild-type mice, due to the activity of thialysine acetyltransferase (SSAT2)) [Hyvoenen 2013]; metabolism (acetylation of triethylenetetramine is increased in SSAT1-overexpressing mice compared with wild-type mice, but SSAT1-deficient mice metabolize TETA at the same rate as the wild-type mice, due to the activity of thialysine acetyltransferase (SSAT2)) [Hyvoenen 2013]; malfunction (body weights, femur and tibia lengths and diameters, and ash weights of tibia of wild-type, SSAT overexpressing, and SSAT deficient female mice, overview. Enzyme overexpressing SSAT mice have an altered skeletal appearance with increased collagen cleavage and reduced bone strength compared to the wild-type. Engineered mice also show altered differentiation of mesenchymal stromal cells to osteoblasts. Polyamine metabolism of SSAT osteoblasts is disturbed. Osteoblasts of SSAT overexpressing mice show significantly increased SSAT enzyme activity) [Pirnes-Karhu 2015]; physiological function (spermidine/spermine N1-acetyltransferase is a catabolic regulator of polyamines, ubiquitous molecules essential for cell proliferation and differentiation. Role of polyamine metabolism in bone remodeling) [Pirnes-Karhu 2015]; malfunction (enzyme knockout mice develop late-onset obesity on a high-fat diet with impaired cold-induced beige adipocyte biogenesis and energy expenditure) [Yuan 2018]; physiological function (enzyme activation plays a key role in cold and beta3-adrenergic receptor agonist-induced beige adipocyte biogenesis and low-grade inflammation. Enzyme activation enhances hydrogen peroxide production in adipocytes. Adipose enzyme regulates beige adipocyte thermogenesis) [Yuan 2018]
Expression in Mus musculus: up-regulated (N',N''-diethylnorspermine, N'-ethyl-N''-[(cyclopropyl)-methy]-4,8-diazaundecane, and N'-ethyl-N''-[(cycloheptyl)methy]-4,8-diazaundecane treatments lead to high, moderate, or low induction of SSAT activity, respectively) [Uimari 2009]; up-regulated (SSAT mRNA expression peaks at threefold 24 h following lipopolysaccharide injection and returns to background levels by 48 h. The activity of SSAT correlates with its mRNA levels) [Zahedi 2012]; spermidine/spermine N1-acetyltransferase SSAT, has an alternative mRNA splice variant SSATX which undergoes degradation via nonsense-mediated mRNA decay (NMD) pathway, and the intracellular polyamine level regulates the ratio of the SSATX and SSAT splice variants [Hyvoenen 2012]; up-regulated (induction of enzyme SSAT with alpha-methylspermidine disturbs wild-type osteoblastogenesis) [Pirnes-Karhu 2015]; up-regulated (both cold and beta3-adrenergic receptor agonist CL-316,243 increase the expression of the enzyme in inguinal white adipose tissue and brown adipose tissue) [Yuan 2018]
Localisation in Mus musculus: cytosol [Bras 2001, Uimari 2009]; nucleus [Uimari 2009]
Source tissue in Mus musculus: fetus (primary fetal fibroblasts) [Alhonen 1998]; fibroblast (primary fetal fibroblasts) [Alhonen 1998]; liver [Bras 2001, Jell 2007, Hyvoenen 2006]; epidermis [Pietila 2005]; keratinocyte [Pietila 2005]; skin [Pietila 2005]; white adipose tissue (expression status of spermidine/spermine N1-acetyltransferase alters body fat accumulation by metabolically modulating tissue acetyl- and malonyl-CoA levels, thereby influencing fatty acid biosynthesis and oxidation) [Jell 2007]; skin (overexpressed in transgenic mice) [Wang 2007]; fibroblast (fetal) [Uimari 2009]; kidney [Zahedi 2012]; brown adipose tissue (high ratio of splice variant SSATX to SSAT mRNA in syngenic rats) [Hyvoenen 2012]; kidney (high ratio of splice variant SSATX to SSAT mRNA in syngenic rats) [Hyvoenen 2012]; large intestine (high ratio of splice variant SSATX to SSAT mRNA in syngenic rats) [Hyvoenen 2012]; liver (low ratio of splice variant SSATX to SSAT mRNA in syngenic rats) [Hyvoenen 2012]; lung (high ratio of splice variant SSATX to SSAT mRNA in syngenic rats) [Hyvoenen 2012]; spleen (low ratio of splice variant SSATX to SSAT mRNA in syngenic rats) [Hyvoenen 2012]; testis (low ratio of splice variant SSATX to SSAT mRNA in syngenic rats) [Hyvoenen 2012]; white adipose tissue (low ratio of splice variant SSATX to SSAT mRNA in syngenic rats) [Hyvoenen 2012]; mesenchymal stromal cell [Pirnes-Karhu 2015]; osteoblast [Pirnes-Karhu 2015]; adipocyte [Yuan 2018]
Variants in Mus musculus: crossing of ApcMin/+ MIN mice with enzyme-overexpressing transgenic mice results in mice with a 3-6fold higher development of adenomas in the small intestine and colon compared to wild-type mice, crossing of ApcMin/+ MIN mice with SSAT-knockout mice reduces the development of adenomas by 75% in the small intestine [Tucker 2005]; enzyme overexpression in transgenic mice leads to accumulation of purtrescine and permanent hair loss at the age of 3-weeks, because the hair follicles are exchanged for dermal cysts and epidermal utriculi due to reduced expression of terminal differentiation markers such as cytokeratins 1/10, and filaggrin, and persisting expression of basal cell cytokeratins 5/14 in the suprabasal layer, hair growth can be reactivated by reduction of putrescine content [Pietila 2005]; mice, which have a ubiquitous SSAT overexpression due to an increase in the Sat1 gene copy number, have decreased tumor incidence in the skin in response to a two-stage tumorigenesis protocol. Pleiotropic effects of the changes associated with widespread high levels of SSAT expression in transgenic mice with increased Sat1 gene copies. Phenotype of SSAT knockout mice, overview [Pegg 2008]; construction of SSAT-deficient fetal fibroblasts transiently expressing an SSAT-EGFP construct [Uimari 2009]; D93N (site-directed mutagenesis, the mutation affects both substrate binding and catalysis without changing the pH dependence of the enzyme) [Montemayor 2008]; E92Q (site-directed mutagenesis, the mutation has a detrimental effect on both substrate binding and catalysis and shifts the optimal pH for enzyme activity further into alkaline solution conditions) [Montemayor 2008]
pH optimum in Mus musculus: 7.4 (assay at) [Pietila 2005, Pirnes-Karhu 2015]; 7.5 (activity assay at) [Wang 2007]; 8.5 (assay at) [Montemayor 2008]
Temperature optimum in Mus musculus: 37 °C (assay at) [Bras 2001]; 25 °C (assay at) [Montemayor 2008]
Stability in Mus musculus: N1,N11-diethylnorspermine stabilizes [Alhonen 1998]
Crystal structure in Mus musculus: SSAT in complex with coenzyme A, with and without bound spermine, hanging drop vapor diffusion method at 4°C, crystals of the binary complex between SSAT and CoA are obtained in 20% PEG 8000, 80 mM sodium acetate, 15% glycerol, 2 mM spermine, 1 mM CoA, and 85 mM sodium cacodylate, pH 6.0, 0.001 ml of the protein solution is mixed with 0.01 ml of precipitant solution containing 20% PEG 8000, 50 mM NaCl, 2 mM spermine, 1 mM coenzyme A, 15% glycerol, and 100 mM bicine buffer, pH 9.0. Crystals are obtained at pH 5.0-6.5 over a broad range of precipitant and salt concentrations. Introduction of spermine results in displacement of CoA from the enzyme active site. X-ray diffraction structure determination and analysis at 2.1-2.3 A resolution [Montemayor 2008]
Cloning in Mus musculus: SSAT gene is cloned, tetracyclin-regulated gene lacking the 5-flanking region is expressed in MCF-7 human breast carcinoma cells, conditional overexpression lowers polyamine pools, inhibits cell growth and enhances growth sensitivity to certain analogs [Vujcic 2000]; full-length cDNA is cloned and expressed in Escherichia coli M15, generation of a transgenic mouse line systemically overexpressing SSAT, overexpression alters polyamine pools and sensitize cells to the antiproliferative activity of N1,N11-diethylnorspermine [Alhonen 1998]; transgenic CD2F1 mice overexpressing SSAT [Bras 2001]; expression in a rat epidermal cell line, enzyme overexpression in transgenic mice [Pietila 2005]; transient expression of EGFP-tagged SSAT in SSAT-deficient mouse fetal fibroblasts in cytosol and nucleus. The presence of SSAT-EGFP leads to a 9fold induction in SSAT activity in transfected untreated cells when compared with the cells transfected with EGFP [Uimari 2009]; expression of His-tagged SSAt in Escherichia coli strain BL21(DE3) [Montemayor 2008]; recombinant overexpression of the enzyme in enzyme-deficient and wild-type mice using the endogenous enzyme promoter, quantitative PCR expression analysis [Pirnes-Karhu 2015]
Application in Mus musculus: medicine (tumor progression in transgenic mouse lines overexpressing SSAT protein and susceptibility to skin carcinogenesis analyzed) [Wang 2007]; medicine (compared with wild-typet mice, the enzyme-deficient mice subjected to endotoxic acute kidney injury have less severe kidney damage as indicated by better preservation of kidney function. Animals treated with MDL72527, an inhibitor of both polyamine oxidase and spermine oxidase, show significant protection against endotoxin-induced acute kidney injury. Increased polyamine catabolism may contribute to kidney damage through generation of by-products of polyamine oxidation) [Zahedi 2012]
Names used in Mus musculus: spermidine/spermine N1-acetyltransferase [Tucker 2005, Wang 2007, Uimari 2009, Montemayor 2008, Pirnes-Karhu 2015, Yuan 2018]; SSAT [Tucker 2005, Wang 2007, Pegg 2008, Uimari 2009, Montemayor 2008, Zahedi 2012, Hyvoenen 2012, Pirnes-Karhu 2015]; spermidine/spermine N-acetyltransferase [Pietila 2005]; SSAT is a member of the GCN5-related N-acetyltransferase, GNAT, family [Pegg 2008]; spermidine/spermine-N1-acetyltransferase [Pegg 2008, Hyvoenen 2013]; SAT1 [Uimari 2009, Yuan 2018]; SSAT belongs to the GCN5-related N-acetyltransferase, GNAT, superfamily of acetyltransferases [Montemayor 2008]; SSATX (alternative mRNA splice variant) [Hyvoenen 2012]; SSAT1 [Hyvoenen 2013]; spermidine-spermine N1-acetyltransferase [Yuan 2018]

Protein in Rattus norvegicus: studied in [Della Ragione 1982, Pegg 2008, Takao 2008]; female Sprague-Dawley rats [Della Ragione 1983]; Wistar rats, 2 months old [Seiler 1974]
Reaction and mechanism in Rattus norvegicus: acetyl-CoA + an alkane-alpha,omega-diamine = CoA + an N-acetyldiamine (the acetylation proceeds by Bi-Bi mechanism) [Takao 2008]
Natural substrates and products in Rattus norvegicus: acetyl-CoA + spermidine -> CoA + N1-acetylspermidine (spermidine and spermine may be physiological substrates, enzyme may play an important role in interconversion of polyamines) [Della Ragione 1982]; acetyl-CoA + spermine -> CoA + N1-acetylspermine (spermidine and spermine may be physiological substrates, enzyme may play an important role in interconversion of polyamines) [Della Ragione 1982]; acetyl-CoA + N1-acetylspermine -> CoA + N1,N12-diacetylspermine [Pegg 2008]; acetyl-CoA + spermidine -> CoA + N1-acetylspermidine [Pegg 2008, Takao 2008]; acetyl-CoA + spermine -> CoA + N1-acetylspermine [Pegg 2008]; regulation of SSAT protein levels by polyamines or analogues, overview [Pegg 2008]
Substrates and products in Rattus norvegicus: acetyl-CoA + 1,5-diaminopentane -> CoA + N1-acetyl-1,5-diaminopentane [Della Ragione 1982]; acetyl-CoA + N1-acetylspermine => CoA + N1,N12-diacetylspermine (reaction in vitro, but not in vivo) [Della Ragione 1982]; acetyl-CoA + spermidine => CoA + N1-acetylspermidine (physiological substrate, higher rate than with spermine; product: product is exclusively N1-acetylspermidine) [Della Ragione 1982]; acetyl-CoA + spermine => CoA + N1-acetylspermine (physiological substrate, lower rate than with spermidine) [Della Ragione 1982]; acetyl-CoA + sym-norspermidine -> CoA + N1-acetyl-sym-norspermidine (high affinity for sym-norspermidine) [Della Ragione 1982]; not: histone [Della Ragione 1982, Della Ragione 1983]; not: putrescine [Della Ragione 1982, Della Ragione 1983]; acetyl-CoA + 1,3-diaminopropane -> CoA + N1-acetyl-1,3-diaminopropane (at a low rate) [Della Ragione 1983]; acetyl-CoA + N1-acetylspermine -> CoA + N1,N12-diacetylspermine [Della Ragione 1983]; acetyl-CoA + spermidine -> CoA + N1-acetylspermidine (product: product is exclusively N1-acetylspermidine) [Della Ragione 1983]; acetyl-CoA + spermine -> CoA + N1-acetylspermine [Della Ragione 1983]; acetyl-CoA + sym-norspermidine -> CoA + N1-acetyl-sym-norspermidine [Della Ragione 1983, Takao 2008]; acetyl-CoA + sym-norspermine -> CoA + N1-acetyl-sym-norspermine [Della Ragione 1983]; enzyme requires a substrate with the structure H2N(CH2)3NHR and acetylates the primary amino group [Della Ragione 1983]; not: sym-homospermidine [Della Ragione 1983]; acetyl-CoA + putrescine -> CoA + N-acetylputrescine [Seiler 1974]; acetyl-CoA + N1-dansylnorspermine -> CoA + N1-acetyl-N1-dansylnorspermine (the acetylation reaction proceeds by Bi-Bi mechanism) [Takao 2008]; acetyl-CoA + N1-dansylspermine -> CoA + N1-acetyl-N1-dansylspermine [Takao 2008]
Cofactors in Rattus norvegicus: no known cofactors [Della Ragione 1983]; acetyl-CoA [Pegg 2008, Takao 2008]
Activators (+) in Rattus norvegicus: enzyme is induced by treatment with hepatotoxins, e.g. carbon tetrachloride [Della Ragione 1982, Della Ragione 1983]; enzyme is induced by growth hormone, thioacetamide, dialkylnitrosamines, folic acid and spermidine [Della Ragione 1983]
Inhibitors (-) in Rattus norvegicus: 3'-dephospho-CoA (less inhibition than by CoA) [Della Ragione 1982]; CoA (strong inhibitor) [Della Ragione 1982]; CoA methyl disulfide (very strong inhibitor) [Della Ragione 1982]; p-chloromercuribenzoate [Della Ragione 1982]; acetyl-CoA (at high concentrations slight inhibition) [Seiler 1974]; hexamethylenediamine (30% inhibition) [Seiler 1974]; mescaline [Seiler 1974]; pentamethylenediamine (30% inhibition) [Seiler 1974]; SKF 525 [Seiler 1974]; spermine [Seiler 1974]
Ki in Rattus norvegicus: 0.04 mM for CoA [Della Ragione 1982]
KM in Rattus norvegicus: 0.0015 mM for acetyl-CoA [Della Ragione 1982]; 0.008 mM for sym-norspermidine [Della Ragione 1982]; 0.03 mM for N1-acetylspermine [Della Ragione 1982]; 0.035 mM for spermine [Della Ragione 1982]; 0.1 mM for 1,5-Diaminopentane [Della Ragione 1982]; 0.13 mM for spermidine [Della Ragione 1982]; 3 mM for putrescine [Seiler 1974]; 0.01 mM for N1-dansylnorspermine (pH 7.8, 37°C, SSAT in hepatoma cells) [Takao 2008]; 0.013 mM for acetyl-CoA (pH 7.8, 37°C, SSAT in hepatoma cells) [Takao 2008]; 0.015 mM for sym-norspermidine (pH 7.8, 37°C, SSAT in hepatoma cells) [Takao 2008]; 0.018 mM for N1-dansylspermine (pH 7.8, 37°C, SSAT in hepatoma cells) [Takao 2008]; 0.026 mM for spermidine (pH 7.8, 37°C, SSAT in hepatoma cells) [Takao 2008]
Specific activity in Rattus norvegicus: 8.102 µmol/min/mg [Della Ragione 1982, Della Ragione 1983]
Function in Rattus norvegicus: metabolism (role of SSAT in polyamine metabolism, overview) [Pegg 2008]; physiological function (SSAT regulates cellular polyamine content and links polyamine metabolism to lipid and carbohydrate metabolism by means of alterations in the content of acetyl-CoA and ATP. Since polyamines play critical roles in normal and neoplastic growth and in ion channel regulation, SSAT is a key enzyme in these processes. A high level of SSAT stimulates flux through the polyamine biosynthetic pathway) [Pegg 2008]
Expression in Rattus norvegicus: down-regulated (the SSAT activity in carbon tetrachloride-treated rats declined rapidly after treatment with cycloheximide) [Pegg 2008]
Localisation in Rattus norvegicus: cytosol [Della Ragione 1982, Della Ragione 1983]; microsome [Seiler 1974]; nucleus [Seiler 1974]
Source tissue in Rattus norvegicus: liver (carbon tetrachloride induced liver) [Della Ragione 1982, Della Ragione 1983]; brain (highest activity) [Seiler 1974]; gut [Seiler 1974]; kidney [Seiler 1974]; liver [Seiler 1974]; hepatocyte [Takao 2008]; hepatoma cell [Takao 2008]
Variants in Rattus norvegicus: K87R (the mutant has a longer half-life than wild type or any of the other mutants) [Pegg 2008]
Subunits in Rattus norvegicus: dimer (2 * 60000, SDS-PAGE) [Della Ragione 1982, Della Ragione 1983]
Molecular weight in Rattus norvegicus: 60000 Da (2 * 60000, SDS-PAGE) [Della Ragione 1982, Della Ragione 1983]; 115000 Da (gel filtration) [Della Ragione 1982]; 114000 Da [Della Ragione 1983]
pH optimum in Rattus norvegicus: 8 [Seiler 1974]; 7.8 (assay at) [Takao 2008]
Temperature optimum in Rattus norvegicus: 30 °C (assay at) [Della Ragione 1982, Della Ragione 1983]; 37 °C (assay at) [Seiler 1974, Takao 2008]
Thermal stability in Rattus norvegicus: 45 °C (half-life: 2.2 min, in 50 mM Tris-HCl, pH 7.5, 10 mM spermidine) [Della Ragione 1982]; 52 °C (half-life: 0.5 min, in 50 mM Tris-HCl, pH 7.5, 10 mM spermidine) [Della Ragione 1982]; 60 °C (0.5 min, 90% loss of activity, in 50 mM Tris-HCl, pH 7.5, 10 mM spermidine) [Della Ragione 1982]; very sensitive to heat denaturation [Della Ragione 1983]
Stability in Rattus norvegicus: unstable enzyme, spermidine stabilizes [Della Ragione 1982, Della Ragione 1983]; sensitive to incubation in dilute solutions, bovine serum albumin, 0.5 mg/ml, stabilizes [Della Ragione 1983]
Storage in Rattus norvegicus: -20°C, 50 mM Tris-HCl buffer, pH 7.5, 10 mM spermidine, per week, 30% loss of activity [Della Ragione 1982, Della Ragione 1983]
Purification in Rattus norvegicus: 112000fold [Della Ragione 1982, Della Ragione 1983]
Names used in Rattus norvegicus: SSAT is a member of the GCN5-related N-acetyltransferase, GNAT, family [Pegg 2008]; spermidine/spermine-N1-acetyltransferase [Pegg 2008]; SSAT [Pegg 2008, Takao 2008]; spermidine/spermine-N1-acetyltransferase activity [Takao 2008]

References:
[Della Ragione 1982] Della Ragione, F.; Pegg, A.E. Purification and characterization of spermidine/spermine N1-acetyltransferase from rat liver (1982), Biochemistry, 21, 6152-6158.
[Della Ragione 1983] Della Ragione, F.; Pegg, A.E. Spermidine N1-acetyltransferase (1983), Methods Enzymol., 94, 321-325.
[Seiler 1974] Seiler, N.; Al-Therib, J. Acetyl-CoA:1,4-diaminobutane N-acetyltransferase. Occurence in vertebrate organs and subcellular localization (1974), Biochim. Biophys. Acta, 354, 206-212.
[Vujcic 2000] Vujcic, S.; Halmekyto, M.; Diegelman, P.; Gan, G.; Kramer, D.L.; Janne, J.; Porter, C.W. Effects of conditional overexpression of spermidine/spermine N1-acetyltransferase on polyamine pool dynamics, cell growth, and sensitivity to polyamine analogs (2000), J. Biol. Chem., 275, 38319-38328.
[Alhonen 1998] Alhonen, L.; Karppinen, A.; Uusi-Oukari, M.; Vujcic, S.; Korhonen, V.P.; Halmekytö, M.; Kramer, D.L.; Hines, R.; Jänne, J.; Porter, C.W. Correlation of polyamine and growth responses to N1,N11-diethylnorspermine in primary fetal fibroblasts derived from transgenic mice overexpressing spermidine/spermine N1-acetyltransferase (1998), J. Biol. Chem., 273, 1964-1969.
[Bras 2001] Bras, A.P.M.; Jänne, J.; Porter, C.W.; Sitar, D.S. Spermidine/spermine N1-acetyltransferase catalyzes amantadine acetylation (2001), Drug Metab. Dispos., 29, 676-680.
[Tucker 2005] Tucker, J.M.; Murphy, J.T.; Kisiel, N.; Diegelman, P.; Barbour, K.W.; Davis, C.; Medda, M.; Alhonen, L.; Janne, J.; Kramer, D.L.; Porter, C.W.; Berger, F.G. Potent modulation of intestinal tumorigenesis in Apcmin/+ mice by the polyamine catabolic enzyme spermidine/spermine N1-acetyltransferase (2005), Cancer Res., 65, 5390-5398.
[Pietila 2005] Pietila, M.; Pirinen, E.; Keskitalo, S.; Juutinen, S.; Pasonen-Seppanen, S.; Keinanen, T.; Alhonen, L.; Janne, J. Disturbed keratinocyte differentiation in transgenic mice and organotypic keratinocyte cultures as a result of spermidine/spermine N-acetyltransferase overexpression (2005), J. Invest. Dermatol., 124, 596-601.
[Jell 2007] Jell, J.; Merali, S.; Hensen, M.L.; Mazurchuk, R.; Spernyak, J.A.; Diegelman, P.; Kisiel, N.D.; Barrero, C.; Deeb, K.K.; Alhonen, L.; Patel, M.S.; Porter, C.W. Genetically altered expression of spermidine/spermine N1-acetyltransferase affects fat metabolism in mice via acetyl-CoA (2007), J. Biol. Chem., 282, 8404-8413.
[Hyvoenen 2006] Hyvoenen, M.T.; Uimari, A.; Keinaenen, T.A.; Heikkinen, S.; Pellinen, R.; Wahlfors, T.; Korhonen, A.; Naervaenen, A.; Wahlfors, J.; Alhonen, L.; Jaenne, J. Polyamine-regulated unproductive splicing and translation of spermidine/spermine N1-acetyltransferase (2006), RNA, 12, 1569-1582.
[Wang 2007] Wang, X.; Feith, D.J.; Welsh, P.; Coleman, C.S.; Lopez, C.; Woster, P.M.; OBrien, T.G.; Pegg, A.E. Studies of the mechanism by which increased spermidine/spermine N1-acetyltransferase activity increases susceptibility to skin carcinogenesis (2007), Carcinogenesis, 28, 2404-2411.
[Pegg 2008] Pegg, A. Spermidine/spermine-N1-acetyltransferase: A key metabolic regulator (2008), Am. J. Physiol. Endocrinol. Metab., 294, 995-1010.
[Takao 2008] Takao, K.; Miyatake, S.; Fukazawa, K.; Wada, M.; Sugita, Y.; Shirahata, A. Measurement of spermidine/spermine-N1-acetyltransferase activity by high-performance liquid chromatography with N1-dansylnorspermine as the substrate (2008), Anal. Biochem., 376, 277-279.
[Uimari 2009] Uimari, A.; Keinaenen, T.A.; Karppinen, A.; Woster, P.; Uimari, P.; Jaenne, J.; Alhonen, L. Spermine analogue-regulated expression of spermidine/spermine N1-acetyltransferase and its effects on depletion of intracellular polyamine pools in mouse fetal fibroblasts (2009), Biochem. J., 422, 101-109.
[Montemayor 2008] Montemayor, E.J.; Hoffman, D.W. The crystal structure of spermidine/spermine N1-acetyltransferase in complex with spermine provides insights into substrate binding and catalysis (2008), Biochemistry, 47, 9145-9153.
[Zahedi 2012] Zahedi, K.; Barone, S.L.; Xu, J.; Steinbergs, N.; Schuster, R.; Lentsch, A.B.; Amlal, H.; Wang, J.; Casero, R.A.; Soleimani, M. Hepatocyte-specific ablation of spermine/spermidine-N1-acetyltransferase gene reduces the severity of CCl4-induced acute liver injury (2012), Am. J. Physiol. Gastrointest. Liver Physiol., 303, G546-G560.
[Hyvoenen 2012] Hyvoenen, M.T.; Uimari, A.; Vepsaelaeinen, J.; Khomutov, A.R.; Keinaenen, T.A.; Alhonen, L. Tissue-specific alternative splicing of spermidine/spermine N1-acetyltransferase (2012), Amino Acids, 42, 485-493.
[Hyvoenen 2013] Hyvoenen, M.; Weisell, J.; Khomutov, A.; Alhonen, L.; Vepsaelaeinen, J.; Keinaenen, T. Metabolism of triethylenetetramine and 1,12-diamino-3,6,9-triazadodecane by the spermidine/spermine-N1-acetyltransferase and thialysine acetyltransferase (2013), Drug Metab. Dispos., 41, 30-32.
[Pirnes-Karhu 2015] Pirnes-Karhu, S.; Maeaettae, J.; Finnilae, M.; Alhonen, L.; Uimari, A. Overexpression of spermidine/spermine N1-acetyltransferase impairs osteoblastogenesis and alters mouse bone phenotype (2015), Transgenic Res., 24, 253-265.
[Yuan 2018] Yuan, F.; Zhang, L.; Cao, Y.; Gao, W.; Zhao, C.; Fang, Y.; Zahedi, K.; Soleimani, M.; Lu, X.; Fang, Z.; Yang, Q. Spermidine/spermine N1-acetyltransferase-mediated polyamine catabolism regulates beige adipocyte biogenesis (2018), Metab. Clin. Exp., 85, 298-304 .